MNXR168412: reaction in the MetaNetX namespace

Reaction: 3-[(3aS,4S,5R,7aS)-5-hydroxy-7a-methyl-1-oxo-octahydro-1H-inden-4-yl]propanoyl-CoA (MNXM10313) + diphosphate (MNXM11) + AMP (MNXM728294) = 5-hydroxy-3-[(3aS,4S,5R,7aS)-7a-methyl-1,5-dioxo-octahydro-1H-inden-4-yl]propanoate (MNXM38139) + ATP (MNXM3) + CoA (MNXM727276)
Mass and charge balanced.
Compounds:
- 3-[(3aS,4S,5R,7aS)-5-hydroxy-7a-methyl-1-oxo-octahydro-1H-inden-4-yl]propanoyl-CoA (MNXM10313; chebi:83738), C34H50N7O19P3S, charge -4, SMILES CC(C)(COP(=O)([O-])OP(=O)([O-])OC[C@H]1O[C@@H](N2C=NC3=C2N=CN=C3N)[C@H](O)[C@@H]1OP(=O)([O-])[O-])[C@@H](O)C(=O)NCCC(=O)NCCSC(=O)CC[C@@H]1[C@H](O)CC[C@]2(C)C(=O)CC[C@@H]12
- diphosphate (MNXM11; chebi:33019), HO7P2, charge -3, SMILES [H]OP(=O)([O-])OP(=O)([O-])[O-]
- AMP (MNXM728294; chebi:456215), C10H12N5O7P, charge -2, SMILES NC1=NC=NC2=C1N=CN2[C@@H]1O[C@H](COP(=O)([O-])[O-])[C@@H](O)[C@H]1O
- 5-hydroxy-3-[(3aS,4S,5R,7aS)-7a-methyl-1,5-dioxo-octahydro-1H-inden-4-yl]propanoate (MNXM38139; chebi:83736), C13H19O4, charge -1, SMILES C[C@]12CC[C@@H](O)[C@@H](CCC(=O)[O-])[C@@H]1CCC2=O
- ATP (MNXM3; chebi:30616), C10H12N5O13P3, charge -4, SMILES NC1=NC=NC2=C1N=CN2[C@@H]1O[C@H](COP(=O)([O-])OP(=O)([O-])OP(=O)([O-])[O-])[C@@H](O)[C@H]1O
- CoA (MNXM727276; chebi:57287), C21H32N7O16P3S, charge -4, SMILES CC(C)(COP(=O)([O-])OP(=O)([O-])OC[C@H]1O[C@@H](N2C=NC3=C2N=CN=C3N)[C@H](O)[C@@H]1OP(=O)([O-])[O-])[C@@H](O)C(=O)NCCC(=O)NCCS

The same reaction in each source database:
- Rhea 43832: 5-hydroxy-3-[(3aS,4S,5R,7aS)-7a-methyl-1,5-dioxo-octahydro-1H-inden-4-yl]propanoate + ATP + CoA = 3-[(3aS,4S,5R,7aS)-5-hydroxy-7a-methyl-1-oxo-octahydro-1H-inden-4-yl]propanoyl-CoA + AMP + diphosphate
